Dichlorvos
Schistosoma bovis, Comparative Toxicogenomics Database, MeSH D004006

Dichlorvos results in decreased activity of protein:
- ACHE (PMID 15811534)
